EC 4.3.1.24: phenylalanine ammonia-lyase (BRENDA) (part 7 of 7)
Reaction: L-phenylalanine = trans-cinnamate + NH3

Babaoglu Aydas, S.; Sirin, S.; Aslim, B. Biochemical analysis of Centaurea depressa phenylalanine ammonia lyase (PAL) for biotechnological applications in phenylketonuria (PKU) (2016), Pharm. Biol., 54, 2838-2844 .
Organisms: Centaurea depressa
Natural substrates and products: L-phenylalanine -> trans-cinnamate + NH3
Specific activity: 34.9 µmol/min/mg (pH and temperature not specified in the publication)
Source tissue: leaf
Subunits: x * 70000, SDS-PAGE
Molecular weight: 70000 Da (SDS-PAGE)
pH optimum: 8.8
Temperature optimum: 37 °C
Storage: -20°C, the enzyme remains stable after 4 months
Purification: partial
Application: biotechnology (the enzyme can be used for the development of dietary foods and biotechnological products for patients with phenylketonuria); food industry (the enzyme can be used for the development of dietary foods and biotechnological products for patients with phenylketonuria); nutrition (the enzyme can be used for the development of dietary foods and biotechnological products for patients with phenylketonuria)
Names used: PAL

Nag, S.; Kumaria, S. In silico characterization and transcriptional modulation of phenylalanine ammonia lyase (PAL) by abiotic stresses in the medicinal orchid Vanda coerulea Griff. ex Lindl (2018), Phytochemistry, 156, 176-183 .
Organisms: Vanda coerulea, Vanda coerulea Griff. ex Lindl.
Natural substrates and products: L-phenylalanine -> trans-cinnamate + NH3 (enzyme of the phenylpropanoid pathway) [Vanda coerulea, Vanda coerulea Griff. ex Lindl.]
Substrates and products: L-phenylalanine -> trans-cinnamate + NH3 [Vanda coerulea, Vanda coerulea Griff. ex Lindl.]
Function: metabolism (enzyme of the phenylpropanoid pathway) [Vanda coerulea]
Expression: down-regulated (downregulated by dark treatment) [Vanda coerulea]; up-regulated (highest expression level is present in the in vitro raised leaf and root samples as compared to that of the ex vitro plant) [Vanda coerulea]; up-regulated (upregulated by different types of abiotic stresses like wounding, cold, UV-B and salinity) [Vanda coerulea]
Source tissue: flower [Vanda coerulea]; leaf [Vanda coerulea]; root [Vanda coerulea]
Subunits: homotetramer (4 * 75000) [Vanda coerulea]
pI: 6.43 (calculated from sequence) [Vanda coerulea]

Jun, S.Y.; Sattler, S.A.; Cortez, G.S.; Vermerris, W.; Sattler, S.E.; Kang, C. Biochemical and structural analysis of substrate specificity of a phenylalanine ammonia-lyase (2018), Plant Physiol., 176, 1452-1468 .
Organisms: Sorghum bicolor
Protein: SORBI_3004G220400 (C5XXT9)
Natural substrates and products: L-phenylalanine -> trans-cinnamate + NH3 (enzyme of the phenylpropanoid pathway)
Substrates and products: L-phenylalanine -> trans-cinnamate + NH3
Cofactors: 3,5-dihydro-5-methylidene-4H-imidazol-4-one (prosthetic group)
KM: 1.5-2 mM for L-phenylalanine (pH 8.0, 30°C, mutant enzyme)
kcat: 2.2 s-1 for L-phenylalanine (pH 8.0, 30°C)
kcat/KM: 1.45 mM-1 s-1 for L-phenylalanine (pH 8.0, 30°C, mutant enzyme)
Function: metabolism (enzyme of the phenylpropanoid pathway)
Molecular weight: 75600 Da
pH optimum: 8 (assay at)
Temperature optimum: 30 °C (assay at)
Cloning: expression in Escherichia coli
Names used: Sb04g026520

Kong, J. Phenylalanine ammonia-lyase, a key component used for phenylpropanoids production by metabolic engineering (2015), RSC Adv., 5, 62587-62603 .
Organisms: Albuca bracteata, Arabidopsis thaliana, Leptolyngbya sp., Oscillatoria sp., Petroselinum crispum, Photorhabdus luminescens, Rubrobacter xylanophilus, Streptomyces maritimus, Streptomyces verticillatus, Synechocystis sp., Trifolium pratense, Melissa officinalis, Nostoc punctiforme, Rhodotorula glutinis, Rhodotorula mucilaginosa, Salvia miltiorrhiza, Trichormus variabilis
Protein: E1UYU6 [Melissa officinalis]; Npun_R2068 (B2J528) [Nostoc punctiforme]; PAL (V5TFQ0) [Rhodotorula glutinis]; PAL (P10248) [Rhodotorula mucilaginosa]; pal1 (A9XIW5), PAL2 (C7E4J2), PAL3 (U3N6Q1) [Salvia miltiorrhiza]; Ava_3988 (Q3M5Z3) [Trichormus variabilis]
Natural substrates and products: L-phenylalanine <=> trans-cinnamate + NH3 (key gateway enzyme linking the phenylpropanoid secondary pathway to primary metabolism) [Arabidopsis thaliana, Petroselinum crispum, Photorhabdus luminescens, Synechocystis sp., Streptomyces verticillatus, Trifolium pratense, Oscillatoria sp., Streptomyces maritimus, Rubrobacter xylanophilus, Salvia miltiorrhiza, Trichormus variabilis, Rhodotorula mucilaginosa, Rhodotorula glutinis, Nostoc punctiforme, Melissa officinalis, Albuca bracteata, Leptolyngbya sp.]
Substrates and products: L-phenylalanine <=> trans-cinnamate + NH3 [Arabidopsis thaliana, Petroselinum crispum, Photorhabdus luminescens, Synechocystis sp., Streptomyces verticillatus, Trifolium pratense, Oscillatoria sp., Streptomyces maritimus, Rubrobacter xylanophilus, Salvia miltiorrhiza, Trichormus variabilis, Rhodotorula mucilaginosa, Rhodotorula glutinis, Nostoc punctiforme, Melissa officinalis, Albuca bracteata, Leptolyngbya sp.]; trans-cinnamate + NH3 <=> L-phenylalanine [Arabidopsis thaliana, Petroselinum crispum, Photorhabdus luminescens, Synechocystis sp., Streptomyces verticillatus, Trifolium pratense, Oscillatoria sp., Streptomyces maritimus, Rubrobacter xylanophilus, Salvia miltiorrhiza, Trichormus variabilis, Rhodotorula mucilaginosa, Rhodotorula glutinis, Nostoc punctiforme, Melissa officinalis, Albuca bracteata, Leptolyngbya sp.]
Function: metabolism (key gateway enzyme linking the phenylpropanoid secondary pathway to primary metabolism) [Arabidopsis thaliana, Petroselinum crispum, Photorhabdus luminescens, Synechocystis sp., Streptomyces verticillatus, Trifolium pratense, Oscillatoria sp., Streptomyces maritimus, Rubrobacter xylanophilus, Salvia miltiorrhiza, Trichormus variabilis, Rhodotorula mucilaginosa, Rhodotorula glutinis, Nostoc punctiforme, Melissa officinalis, Albuca bracteata, Leptolyngbya sp.]
Expression: up-regulated (induced by mechanical wounding) [Salvia miltiorrhiza]
Source tissue: flower (highest expression of PAL1 in roots, followed by leaves, stems and flowers) [Salvia miltiorrhiza]; flower (PAL3 has the highest expression in leaves, less in roots, stems and flowers) [Salvia miltiorrhiza]; flower (SmPAL2 was predominately expressed in stems and flowers) [Salvia miltiorrhiza]; leaf (highest expression of PAL1 in roots, followed by leaves, stems and flowers) [Salvia miltiorrhiza]; leaf (PAL3 has the highest expression in leaves, less in roots, stems and flowers) [Salvia miltiorrhiza]; root (highest expression of PAL1 in roots, followed by leaves, stems and flowers) [Salvia miltiorrhiza]; root (PAL3 has the highest expression in leaves, less in roots, stems and flowers) [Salvia miltiorrhiza]; stem (highest expression of PAL1 in roots, followed by leaves, stems and flowers) [Salvia miltiorrhiza]; stem (PAL3 has the highest expression in leaves, less in roots, stems and flowers) [Salvia miltiorrhiza]; stem (SmPAL2 was predominately expressed in stems and flowers) [Salvia miltiorrhiza]
Variants: C503S/C565S (reduced aggregation properties of the enzyme, without significantly altered enzyme activity) [Trichormus variabilis]; F144H (marked reduction (30fold) in affinity for the substrate phenylalanine) [Arabidopsis thaliana]; F18A (modest improvements in resistance against protease inactivation) [Trichormus variabilis]; Q292C/C565S (displays more kinetic stability and chemical denaturation resistance) [Trichormus variabilis]; S202A (mutation results in lack of catalytic activity) [Petroselinum crispum]
Subunits: tetramer [Arabidopsis thaliana, Petroselinum crispum, Photorhabdus luminescens, Synechocystis sp., Streptomyces verticillatus, Trifolium pratense, Oscillatoria sp., Streptomyces maritimus, Rubrobacter xylanophilus, Salvia miltiorrhiza, Trichormus variabilis, Rhodotorula mucilaginosa, Rhodotorula glutinis, Nostoc punctiforme, Melissa officinalis, Albuca bracteata, Leptolyngbya sp.]
Cloning: expression in Escherichia coli [Arabidopsis thaliana, Petroselinum crispum]; expression in Escherichia coli or Saccharomyces cerevisiae [Rhodotorula mucilaginosa]
Application: medicine (enzyme substitution therapy for the treatment of phenylketonuria) [Petroselinum crispum, Trichormus variabilis]; pharmacology (enzyme substitution therapy for the treatment of phenylketonuria) [Petroselinum crispum, Trichormus variabilis]; synthesis (reconstructed phenylpropanoid pathway in engineered Escherichia coli or Saccharomyces cerevisiae leads to the biosynthesis of a wide range of phenylpropanoid-derived compounds, including (2S)-pinocembrin, (2S)-naringenin, p-hydroxystyrene, p-coumarate, trans-cinnamic acid) [Rhodotorula glutinis]; synthesis (reconstructed phenylpropanoid pathway in engineered Escherichia coli or Saccharomyces cerevisiae leads to the biosynthesis of a wide range of phenylpropanoid-derived compounds, including dicinnamoylmethane, 6-fluoro-dicinnamoylmethane, 6,6'-difluoro-dicinnamoylmethane or pinosylvin) [Trifolium pratense]; synthesis (reconstructed phenylpropanoid pathway in engineered Escherichia coli or Saccharomyces cerevisiae leads to the biosynthesis of a wide range of phenylpropanoid-derived compounds, including trans-cinnamic acid) [Streptomyces maritimus]; synthesis (reconstructed phenylpropanoid pathway in engineered Escherichia coli or Saccharomyces cerevisiae leads to the biosynthesis of a wide range of phenylpropanoid-derived compounds, including trans-cinnamic acid, (2RS)-pinocembrin, styrene, pinosylvin or (2S)-naringenin) [Arabidopsis thaliana]; synthesis (reconstructed phenylpropanoid pathway in engineered Escherichia coli or Saccharomyces cerevisiae leads to the biosynthesis of a wide range of phenylpropanoid-derived compounds, including trans-cinnamic acid, p-coumaric acid, (2RS)-pinocembrin, (2RS)-naringenin, trans-resveratrol, pinosylvin, genistein) [Rhodotorula mucilaginosa]
Names used: PAL [Arabidopsis thaliana, Petroselinum crispum, Photorhabdus luminescens, Synechocystis sp., Streptomyces verticillatus, Trifolium pratense, Oscillatoria sp., Streptomyces maritimus, Rubrobacter xylanophilus, Trichormus variabilis, Rhodotorula mucilaginosa, Rhodotorula glutinis, Nostoc punctiforme, Melissa officinalis, Albuca bracteata, Leptolyngbya sp.]; PAL1 [Salvia miltiorrhiza]; PAL2 [Salvia miltiorrhiza]; PAL3 [Salvia miltiorrhiza]

Weise, N.J.; Ahmed, S.T.; Parmeggiani, F.; Galman, J.L.; Dunstan, M.S.; Charnock, S.J.; Leys, D.; Turner, N.J. Zymophore identification enables the discovery of novel phenylalanine ammonia lyase enzymes (2017), Sci. Rep., 7, 13691 .
Organisms: Brevibacillus laterosporus, Dictyostelium discoideum, Methylobacterium sp., Streptomyces rimosus, Rubinisphaera brasiliensis, Rubinisphaera brasiliensis ATCC 49424, Trichormus variabilis
Protein: H0UFN3 [Brevibacillus laterosporus]; hal (Q54JI7) [Dictyostelium discoideum]; Plabr_3153 (F0SIS6) [Rubinisphaera brasiliensis, Rubinisphaera brasiliensis ATCC 49424]; Ava_3988 (Q3M5Z3) [Trichormus variabilis]
Substrates and products: L-phenylalanine -> trans-cinnamate + NH3 (no activity with L-Tyr or L-His) [Streptomyces rimosus, Methylobacterium sp., Trichormus variabilis, Brevibacillus laterosporus, Dictyostelium discoideum, Rubinisphaera brasiliensis, Rubinisphaera brasiliensis ATCC 49424]
Cloning: expression in Escherichia coli BL21 (DE3) [Streptomyces rimosus, Methylobacterium sp., Brevibacillus laterosporus, Dictyostelium discoideum, Rubinisphaera brasiliensis]

Rowles, I.; Groenendaal, B.; Binay, B.; Malone, K.; Willies, S.; Turner, N. Engineering of phenylalanine ammonia lyase from Rhodotorula graminis for the enhanced synthesis of unnatural L-amino acids (2016), Tetrahedron, 72, 7343-7347 .
Organisms: Rhodotorula graminis
Protein: RHOBADRAFT_47862 (A0A194SF92)
Substrates and products: (2E)-3-bromo-cinnamic acid + NH3 -> 3-bromo-L-phenylalanine (112% compared to activity with trans-cinnamate); (2E)-3-fluoro-cinnamic acid + NH3 -> 3-fluoro-L-phenylalanine (128% compared to activity with trans-cinnamate); (2E)-3-nitro-cinnamic acid + NH3 -> 4-nitro-L-phenylalanine (54% compared to activity with trans-cinnamate); (2E)-4-bromo-cinnamic acid + NH3 -> 4-bromo-L-phenylalanine (17% compared to activity with trans-cinnamate); (2E)-4-fluoro-cinnamic acid + NH3 -> 4-fluoro-L-phenylalanine (109% compared to activity with trans-cinnamate); L-phenylalanine <=> trans-cinnamate + NH3; trans-cinnamate + NH3 <=> L-phenylalanine
kcat: 0.33 s-1 for (2E)-4-bromo-cinnamic acid (pH 9.0, 30°C, wild-type enzyme); 0.78 s-1 for (2E)-3-nitro-cinnamic acid (pH 9.0, 30°C, mutant enzyme H143N/Q144S); 1.06 s-1 for (2E)-3-nitro-cinnamic acid (pH 9.0, 30°C, wild-type enzyme); 1.31 s-1 for (2E)-3-nitro-cinnamic acid (pH 9.0, 30°C, mutant enzyme H143S/Q144N); 1.97 s-1 for trans-cinnamate (pH 9.0, 30°C, wild-type enzyme); 2.14 s-1 for (2E)-4-fluoro-cinnamic acid (pH 9.0, 30°C, wild-type enzyme); 2.22 s-1 for (2E)-3-bromo-cinnamic acid (pH 9.0, 30°C, wild-type enzyme); 2.52 s-1 for (2E)-3-fluoro-cinnamic acid (pH 9.0, 30°C, wild-type enzyme); 2.53 s-1 for (2E)-4-bromo-cinnamic acid (pH 9.0, 30°C, mutant enzyme H143N/Q144S); 2.64 s-1 for trans-cinnamate (pH 9.0, 30°C, mutant enzyme H143C/Q144N); 2.71 s-1 for (2E)-3-nitro-cinnamic acid (pH 9.0, 30°C, mutant enzyme H143N/Q144C); 2.76 s-1 for (2E)-3-nitro-cinnamic acid (pH 9.0, 30°C, mutant enzyme H143C/Q144N); 2.97 s-1 for (2E)-3-bromo-cinnamic acid (pH 9.0, 30°C, mutant enzyme H143C/Q144N); 3.12 s-1 for (2E)-3-bromo-cinnamic acid (pH 9.0, 30°C, mutant enzyme H143S/Q144N); 3.46 s-1 for trans-cinnamate (pH 9.0, 30°C, mutant enzyme H143N/Q144C); 4.66 s-1 for (2E)-3-fluoro-cinnamic acid (pH 9.0, 30°C, mutant enzyme H143S/Q144N); 4.83 s-1 for (2E)-4-bromo-cinnamic acid (pH 9.0, 30°C, mutant enzyme H143S/Q144N); 5.43 s-1 for (2E)-3-fluoro-cinnamic acid (pH 9.0, 30°C, mutant enzyme H143N/Q144C); 5.99 s-1 for (2E)-4-bromo-cinnamic acid (pH 9.0, 30°C, mutant enzyme H143N/Q144C); 6.7 s-1 for (2E)-3-bromo-cinnamic acid (pH 9.0, 30°C, mutant enzyme H143N/Q144C); 6.7 s-1 for (2E)-3-fluoro-cinnamic acid (pH 9.0, 30°C, mutant enzyme H143N/Q144S); 8.63 s-1 for (2E)-3-fluoro-cinnamic acid (pH 9.0, 30°C, mutant enzyme H143C/Q144N); 9.26 s-1 for (2E)-4-bromo-cinnamic acid (pH 9.0, 30°C, mutant enzyme H143C/Q144N)
kcat/KM: 0.22 mM-1 s-1 for (2E)-4-bromo-cinnamic acid (pH 9.0, 30°C, wild-type enzyme); 0.53 mM-1 s-1 for (2E)-3-nitro-cinnamic acid (pH 9.0, 30°C, mutant enzyme H143N/Q144S); 0.55 mM-1 s-1 for (2E)-3-nitro-cinnamic acid (pH 9.0, 30°C, mutant enzyme H143S/Q144N); 0.89 mM-1 s-1 for (2E)-3-bromo-cinnamic acid (pH 9.0, 30°C, mutant enzyme H143S/Q144N); 1.24 mM-1 s-1 for (2E)-3-nitro-cinnamic acid (pH 9.0, 30°C, wild-type enzyme); 1.26 mM-1 s-1 for (2E)-4-fluoro-cinnamic acid (pH 9.0, 30°C, wild-type enzyme); 1.27 mM-1 s-1 for trans-cinnamate (pH 9.0, 30°C, mutant enzyme H143N/Q144C); 1.55 mM-1 s-1 for trans-cinnamate (pH 9.0, 30°C, mutant enzyme H143C/Q144N); 1.79 mM-1 s-1 for (2E)-3-fluoro-cinnamic acid (pH 9.0, 30°C, mutant enzyme H143N/Q144S); 2.17 mM-1 s-1 for (2E)-3-nitro-cinnamic acid (pH 9.0, 30°C, mutant enzyme H143N/Q144C); 2.72 mM-1 s-1 for (2E)-3-bromo-cinnamic acid (pH 9.0, 30°C, mutant enzyme H143C/Q144N); 2.75 mM-1 s-1 for trans-cinnamate (pH 9.0, 30°C, wild-type enzyme); 2.81 mM-1 s-1 for (2E)-3-fluoro-cinnamic acid (pH 9.0, 30°C, wild-type enzyme); 3.38 mM-1 s-1 for (2E)-3-fluoro-cinnamic acid (pH 9.0, 30°C, mutant enzyme H143S/Q144N); 3.45 mM-1 s-1 for (2E)-3-bromo-cinnamic acid (pH 9.0, 30°C, wild-type enzyme); 4.19 mM-1 s-1 for (2E)-3-nitro-cinnamic acid (pH 9.0, 30°C, mutant enzyme H143C/Q144N); 4.29 mM-1 s-1 for (2E)-3-fluoro-cinnamic acid (pH 9.0, 30°C, mutant enzyme H143N/Q144C); 5.04 mM-1 s-1 for (2E)-3-bromo-cinnamic acid (pH 9.0, 30°C, mutant enzyme H143N/Q144C); 5.76 mM-1 s-1 for (2E)-4-bromo-cinnamic acid (pH 9.0, 30°C, mutant enzyme H143N/Q144S); 7.2 mM-1 s-1 for (2E)-4-bromo-cinnamic acid (pH 9.0, 30°C, mutant enzyme H143S/Q144N); 8.68 mM-1 s-1 for (2E)-3-fluoro-cinnamic acid (pH 9.0, 30°C, mutant enzyme H143C/Q144N); 14.97 mM-1 s-1 for (2E)-4-bromo-cinnamic acid (pH 9.0, 30°C, mutant enzyme H143C/Q144N); 29.38 mM-1 s-1 for (2E)-4-bromo-cinnamic acid (pH 9.0, 30°C, mutant enzyme H143N/Q144C)
Cloning: expression in Escherichia coli
Application: synthesis (synthesis of analogues of L-phenylalanine, that are incorporated as pharmacophores in several peptidomimetic drug molecules and are therefore of particular interest to the fine chemical industry. Engineering of phenylalanine ammonia lyase from Rhodotorula graminis and identification of variants with very high levels of activity towards a panel of substituted cinnamic acids including; 4-bromo-, 3-bromo-, 4-fluoro-, 3-fluoro- and 3-nitro-cinnamic acid. Optimisation studies for use of one of these variants in the preparative synthesis of related variants of L-phenylalanine. Identification of variants used in a preparative scale biotransformation resulting in a 94% conversion to L-4-Br-phenylalanine (more than 99% enantiomeric excess))

Shi, C.; Qi, B.; Wang, X.; Shen, L.; Luo, J.; Zhang, Y. Proteomic analysis of the key mechanism of exocarp russet pigmentation of semi-russet pear under rainwater condition (2019), Sci. Hortic., 254, 178-186 .
Organisms: Pyrus pyrifolia
Protein: PAL (E9JWF1)
Function: metabolism (rain shelter treatment may affect phenylalanine lignin monomer synthesis and subsequent cork accumulation by altering the expression or enzyme activities of phenylalanine ammonia lyase (PAL), catechol-O-methyltransferase (COMT), cinnamoyl-CoA reductase (CCR), cinnamyl alcohol dehydrogenase (CAD), peroxidase (POD), and omega-hydroxypalmitate O-feruloyl transferase (HHT1), thus decreasing exocarp russet accumulation in semi-russet pear)
Expression: down-regulated (significantly down-regulated in the rain shelter group compared to those in the control group)
Source tissue: fruit
Application: agriculture (rain shelter treatment may affect phenylalanine lignin monomer synthesis and subsequent cork accumulation by altering the expression or enzyme activities of phenylalanine ammonia lyase (PAL), catechol-O-methyltransferase (COMT), cinnamoyl-CoA reductase (CCR), cinnamyl alcohol dehydrogenase (CAD), peroxidase (POD), and omega-hydroxypalmitate O-feruloyl transferase (HHT1), thus decreasing exocarp russet accumulation in semi-russet pear)
Names used: PAL; phenylalanine ammonia lyase